L-tryptophan biosynthesis in Shigella sonnei (strain Ss046)

Class: Amino-acid biosynthesis

Sub-pathway: L-tryptophan from chorismate
Step 5 of 5: Tryptophan synthase alpha chain, gene trpA (SSON_1883), UniProt Q3Z108, EC 4.2.1.20
  (1S,2R)-1-C-(indol-3-yl)glycerol 3-phosphate + L-serine = D-glyceraldehyde 3-phosphate + L-tryptophan + H2O [RHEA:10532]
  Function: The alpha subunit is responsible for the aldol cleavage of indoleglycerol phosphate to indole and glyceraldehyde 3-phosphate.
  Evidence for the pathway: by sequence model
Step 5 of 5: Tryptophan synthase beta chain, gene trpB (SSON_1882), UniProt Q3Z109, EC 4.2.1.20
  (1S,2R)-1-C-(indol-3-yl)glycerol 3-phosphate + L-serine = D-glyceraldehyde 3-phosphate + L-tryptophan + H2O [RHEA:10532]
  Cofactors: pyridoxal 5'-phosphate
  Evidence for the pathway: by sequence model
